One subsystem of Recon 2, a genome-scale metabolic model of Homo sapiens, version 2.04: 15 reactions and 23 genes.

1. GalNAc transferase, Golgi apparatus, EC 2.4.1.41
   UDP-N-acetyl-D-galactosamine(2-) + protein-linked serine or threonine residue (O-glycosylation site) -> H+ + UDP + Tn antigen  (Golgi apparatus)
   Genes: (GALNT8) or (GALNT12) or (GALNT1) or (GALNT9) or (GALNT4) or (GALNT10) or (GALNT13) or (GALNT6) or (GALNT15) or (GALNT5) or (GALNT10) or (GALNT2) or (GALNT7) or (GALNT8) or (GALNT14) or (GALNT11) or (GALNT3)
   Evidence: PMID 10767557, 12417297, 12507512, 12634319, 15147861, 9765313

2. Core 3 beta-GlcNAc-transferase, Golgi apparatus, EC 2.4.1.147
   UDP-N-acetyl-alpha-D-glucosamine(2-) + Tn antigen -> H+ + UDP + Core 3  (Golgi apparatus)
   Genes: B3GNT6
   Evidence: PMID 11821425

3. Core 4 beta6-GalNAc-transferase, Golgi apparatus, EC 2.4.1.148
   UDP-N-acetyl-alpha-D-glucosamine(2-) + Core 3 -> H+ + UDP + Core 4  (Golgi apparatus)
   Genes: GCNT3
   Evidence: PMID 9915862

4. Core 5 alpha-GalNAc-transferase, Golgi apparatus
   UDP-N-acetyl-D-galactosamine(2-) + Tn antigen -> H+ + UDP + Core 5  (Golgi apparatus)
   Note: EC 2.4.1.- NCD

5. Core 6 beta-GlcNAc-transferase A, Golgi apparatus, EC 2.4.1.102
   UDP-N-acetyl-alpha-D-glucosamine(2-) + Tn antigen -> H+ + UDP + Core 6  (Golgi apparatus)
   Genes: GCNT1
   Evidence: PMID 9915862

6. N-acetylgalactosamine 4-beta-galactosyltransferase, Golgi apparatus
   UDP-D-galactose(2-) + Core 6 -> H+ + UDP + F1alpha  (Golgi apparatus)
   Note: EC 2.4.1.- NCD

7. Core 7 alpha-GalNAc-transferase, Golgi apparatus
   UDP-N-acetyl-D-galactosamine(2-) + Tn antigen -> H+ + UDP + Core 7  (Golgi apparatus)
   Note: EC 2.4.1.- NCD

8. N-acetylgalactosamine 3-alpha-galactosyltransferase, Golgi apparatus
   UDP-D-galactose(2-) + Tn antigen -> H+ + UDP + Core 8  (Golgi apparatus)
   Note: EC 2.4.1.- NCD

9. N-acetylgalactosamine 3-beta-galactosyltransferase, Golgi apparatus, EC 2.4.1.122
   UDP-D-galactose(2-) + Tn antigen -> H+ + UDP + T antigen (core 1)  (Golgi apparatus)
   Genes: C1GALT1
   Evidence: PMID 11677243

10. alpha 1,4-N-acetylglucosaminyltransferase, Golgi apparatus
   T antigen (core 1) + UDP-N-acetyl-alpha-D-glucosamine(2-) -> H+ + UDP + GlcNAc-alpha-1,4-Core 1  (Golgi apparatus)
   Genes: A4GNT
   Evidence: PMID 10430883
   Note: EC 2.4.1.- NCD

11. Core 2 acetylglucosaminyltransferase, Golgi apparatus, EC 2.4.1.102
   T antigen (core 1) + UDP-N-acetyl-alpha-D-glucosamine(2-) -> H+ + UDP + Core 2  (Golgi apparatus)
   Genes: (GCNT3) or (GCNT1) or (GCNT4)
   Evidence: PMID 10753916, 9915862

12. alpha 1,4-N-acetylglucosaminyltransferase, Golgi apparatus
   UDP-N-acetyl-alpha-D-glucosamine(2-) + Core 2 -> H+ + UDP + GlcNAc-alpha-1,4-Core 2  (Golgi apparatus)
   Genes: A4GNT
   Evidence: PMID 10430883
   Note: EC 2.4.1.- NCD

13. beta-galactoside alpha-2,3-sialyltransferase (T antigen), EC 2.4.99.4
   T antigen (core 1) + CMP-N-acetyl-beta-neuraminate(2-) -> H+ + CMP + sialyl-T antigen  (Golgi apparatus)
   Genes: (ST3GAL1) or (ST3GAL1)
   Evidence: PMID 10504389, 8027041

14. alpha-N-acetylgalactosaminide alpha-2,6-sialyltransferase, EC 2.4.99.3
   CMP-N-acetyl-beta-neuraminate(2-) + sialyl-T antigen -> H+ + CMP + disialyl-T antigen  (Golgi apparatus)
   Genes: ST6GALNAC1
   Evidence: PMID 10536037

15. alpha-N-acetylgalactosaminide alpha-2,6-sialyltransferase, EC 2.4.99.3
   CMP-N-acetyl-beta-neuraminate(2-) + Tn antigen -> H+ + CMP + sialyl-Tn antigen  (Golgi apparatus)
   Genes: ST6GALNAC1

Subsystem: O-glycan synthesis